Text mining of the figure suggests these Homo sapiens genes: TF, NRF1, EGR1, SP1

Caption: Known and novel roles of the p38-MK2/3 signaling pathway in cross-striated muscles. In this model, we summarize previously established Ca2+/calcineurin signaling-dependent gene expression (, ) and contractile activity-dependent induction of the p38 pathway () (gray arrows with two gray lines). We also highlight known effects of p38 signaling on, e.g., the expression of fast MyHCIId/x () and PGC-1α (), as well as reported downstream effects of PGC-1α (, ) (black arrows). The latter results were extended in the current study to show that MK2/3 deficiency results in a shift toward slow fiber type I and oxidative energy metabolism. MK2/3 regulates SERCA2 gene transcription via altered Egr-1 binding, and elevated SERCA2a induced by MK2/3 deficiency enhances cross-striated muscle function. Changes arising due to MK2/3 deficiency are denoted in red (↑, upregulation; ↓, downregulation, X, abrogation of signaling). [Ca2+]i, intracellular Ca2+ concentration; TFs, transcription factors; NFAT, nuclear factor of activated T cells; ERRα, estrogen-related receptor alpha.
Paper: Mitogen-Activated Protein Kinase-Activated Protein Kinases 2 and 3 Regulate SERCA2a Expression and Fiber Type Composition To Modulate Skeletal Muscle and Cardiomyocyte Function. Madeleine Scharf, et al. Mol Cell Biol. 2013 Jul;33(13):2586-2602. PMC3700115, F7
Pathway figure: Known and novel roles of the p38-MK2/3 signaling pathway in cross-striated muscles
